Organism: Pseudoalteromonas atlantica (strain T6c / ATCC BAA-1087)

Sub-pathway: L-valine from pyruvate
Step 2 of 4: Ketol-acid reductoisomerase (NADP(+)), gene ilvC (Patl_4255), UniProt Q15MY4, EC 1.1.1.86
  (2R)-2,3-dihydroxy-3-methylbutanoate + NADP(+) = (2S)-2-acetolactate + NADPH + H(+) [RHEA:22068]
  (2R,3R)-2,3-dihydroxy-3-methylpentanoate + NADP(+) = (S)-2-ethyl-2-hydroxy-3-oxobutanoate + NADPH + H(+) [RHEA:13493]
  Cofactors: Mg(2+)
  Evidence for the pathway: by sequence model
Step 3 of 4: Dihydroxy-acid dehydratase, gene ilvD (Patl_4250), UniProt Q15MY9, EC 4.2.1.9
  (2R)-2,3-dihydroxy-3-methylbutanoate => 3-methyl-2-oxobutanoate + H2O [RHEA:24809]
  (2R,3R)-2,3-dihydroxy-3-methylpentanoate => (S)-3-methyl-2-oxopentanoate + H2O [RHEA:27694]
  Cofactors: [2Fe-2S] cluster, Mg(2+)
  Evidence for the pathway: by sequence model

Pathway: L-valine biosynthesis (amino-acid biosynthesis) in Pseudoalteromonas atlantica (strain T6c / ATCC BAA-1087).
